Organism: Aromatoleum aromaticum (strain DSM 19018 / LMG 30748 / EbN1) (Azoarcus sp. (strain EbN1))

Member: D-alanine--D-alanine ligase, gene ddl (AZOSEA07900), UniProt Q5P6Z8, EC 6.3.2.4
  2 D-alanine + ATP = D-alanyl-D-alanine + ADP + phosphate + H(+) [RHEA:11224]
  Cofactors: Mg(2+), Mn(2+)
  Location: Cytoplasm
  Evidence for the pathway: by sequence model
Member: Probable peptidoglycan glycosyltransferase FtsW, gene ftsW (AZOSEA07930), UniProt Q5P6Z5, EC 2.4.99.28
  [GlcNAc-(1->4)-Mur2Ac(oyl-L-Ala-gamma-D-Glu-L-Lys-D-Ala-D-Ala)](n)-di-trans,octa-cis-undecaprenyl diphosphate + beta-D-GlcNAc-(1->4)-Mur2Ac(oyl-L-Ala-gamma-D-Glu-L-Lys-D-Ala-D-Ala)-di-trans,octa-cis-undecaprenyl diphosphate = [GlcNAc-(1->4)-Mur2Ac(oyl-L-Ala-gamma-D-Glu-L-Lys-D-Ala-D-Ala)](n+1)-di-trans,octa-cis-undecaprenyl diphosphate + di-trans,octa-cis-undecaprenyl diphosphate + H(+) [RHEA:23708]
  Location: Cell inner membrane; Multi-pass membrane protein
  Evidence for the pathway: by sequence model
Member: Phospho-N-acetylmuramoyl-pentapeptide-transferase, gene mraY (AZOSEA07950), UniProt Q5P6Z3, EC 2.7.8.13
  UDP-N-acetyl-alpha-D-muramoyl-L-alanyl-gamma-D-glutamyl-meso-2,6-diaminopimeloyl-D-alanyl-D-alanine + di-trans,octa-cis-undecaprenyl phosphate = di-trans,octa-cis-undecaprenyl diphospho-N-acetyl-alpha-D-muramoyl-L-alanyl-D-glutamyl-meso-2,6-diaminopimeloyl-D-alanyl-D-alanine + UMP [RHEA:28386]
  Cofactors: Mg(2+)
  Location: Cell inner membrane; Multi-pass membrane protein
  Function: Catalyzes the initial step of the lipid cycle reactions in the biosynthesis of the cell wall peptidoglycan: transfers peptidoglycan precursor phospho-MurNAc-pentapeptide from UDP-MurNAc-pentapeptide onto the lipid carrier undecaprenyl phosphate, yielding undecaprenyl-pyrophosphoryl-MurNAc-pentapeptide, known as lipid I.
  Evidence for the pathway: by sequence model
Member: Biosynthetic peptidoglycan transglycosylase, gene mtgA (AZOSEA09380), UniProt Q5P6J8, EC 2.4.99.28
  [GlcNAc-(1->4)-Mur2Ac(oyl-L-Ala-gamma-D-Glu-L-Lys-D-Ala-D-Ala)](n)-di-trans,octa-cis-undecaprenyl diphosphate + beta-D-GlcNAc-(1->4)-Mur2Ac(oyl-L-Ala-gamma-D-Glu-L-Lys-D-Ala-D-Ala)-di-trans,octa-cis-undecaprenyl diphosphate = [GlcNAc-(1->4)-Mur2Ac(oyl-L-Ala-gamma-D-Glu-L-Lys-D-Ala-D-Ala)](n+1)-di-trans,octa-cis-undecaprenyl diphosphate + di-trans,octa-cis-undecaprenyl diphosphate + H(+) [RHEA:23708]
  Location: Cell inner membrane; Single-pass membrane protein
  Function: Peptidoglycan polymerase that catalyzes glycan chain elongation from lipid-linked precursors.
  Evidence for the pathway: by sequence model
Member: UDP-N-acetylglucosamine 1-carboxyvinyltransferase, gene murA (AZOSEA07010), UniProt Q5P787, EC 2.5.1.7
  phosphoenolpyruvate + UDP-N-acetyl-alpha-D-glucosamine = UDP-N-acetyl-3-O-(1-carboxyvinyl)-alpha-D-glucosamine + phosphate [RHEA:18681]
  Location: Cytoplasm
  Evidence for the pathway: by sequence model
Member: UDP-N-acetylenolpyruvoylglucosamine reductase, gene murB (AZOSEA19270), UniProt Q5P3R2, EC 1.3.1.98
  UDP-N-acetyl-alpha-D-muramate + NADP(+) = UDP-N-acetyl-3-O-(1-carboxyvinyl)-alpha-D-glucosamine + NADPH + H(+) [RHEA:12248]
  Cofactors: FAD
  Location: Cytoplasm
  Function: Cell wall formation.
  Evidence for the pathway: by sequence model
Member: UDP-N-acetylmuramate--L-alanine ligase, gene murC (AZOSEA07910), UniProt Q5P6Z7, EC 6.3.2.8
  UDP-N-acetyl-alpha-D-muramate + L-alanine + ATP = UDP-N-acetyl-alpha-D-muramoyl-L-alanine + ADP + phosphate + H(+) [RHEA:23372]
  Location: Cytoplasm
  Function: Cell wall formation.
  Evidence for the pathway: by sequence model
Member: UDP-N-acetylmuramoylalanine--D-glutamate ligase, gene murD (AZOSEA07940), UniProt Q5P6Z4, EC 6.3.2.9
  UDP-N-acetyl-alpha-D-muramoyl-L-alanine + D-glutamate + ATP = UDP-N-acetyl-alpha-D-muramoyl-L-alanyl-D-glutamate + ADP + phosphate + H(+) [RHEA:16429]
  Location: Cytoplasm
  Evidence for the pathway: by sequence model
Member: UDP-N-acetylglucosamine--N-acetylmuramyl-(pentapeptide) pyrophosphoryl-undecaprenol N-acetylglucosamine transferase, gene murG (AZOSEA07920), UniProt Q5P6Z6, EC 2.4.1.227
  di-trans,octa-cis-undecaprenyl diphospho-N-acetyl-alpha-D-muramoyl-L-alanyl-D-glutamyl-meso-2,6-diaminopimeloyl-D-alanyl-D-alanine + UDP-N-acetyl-alpha-D-glucosamine = di-trans,octa-cis-undecaprenyl diphospho-[N-acetyl-alpha-D-glucosaminyl-(1->4)]-N-acetyl-alpha-D-muramoyl-L-alanyl-D-glutamyl-meso-2,6-diaminopimeloyl-D-alanyl-D-alanine + UDP + H(+) [RHEA:31227]
  Location: Cell inner membrane; Peripheral membrane protein; Cytoplasmic side
  Evidence for the pathway: by sequence model

Pathway: peptidoglycan biosynthesis (cell wall biogenesis) in Aromatoleum aromaticum (strain DSM 19018 / LMG 30748 / EbN1) (Azoarcus sp. (strain EbN1)).
